conserved hypothetical protein (PA2956)

Organism: Pseudomonas aeruginosa PAO1
Location: Cytoplasmic
Specific function: catalytic activity, iron-sulfur cluster binding

Gene Ontology:
Function: catalytic activity; iron-sulfur cluster binding